Organism: Pseudomonas aeruginosa PAO1
Location: Unknown
General function: protein secretion by the type VI secretion system
Specific function: toxin-antitoxin pair type II binding

## Gene Ontology
Function: toxin-antitoxin pair type II binding
Process: protein secretion by the type VI secretion system

Protein: Tsi6 (tsi6, PA0092)